# DARS2
Organism: Homo sapiens
Identifier: Q6PI48
Protein name: Aspartate--tRNA ligase, mitochondrial

Regulation collected from pathway and interaction resources:
MYC (Myc proto-oncogene protein) activates DARS2 [SPIKE; PMID 17093053]
AR (Androgen receptor) regulates transcription of DARS2 [HTRIdb; PMID 20610535]
ATF4 (Cyclic AMP-dependent transcription factor ATF-4) induces transcription of DARS2 [SIGNOR; PMID 33384352]

Intercellular roles and location: intracellular